Relations of Homo sapiens SNORA80A in Comparative Toxicogenomics Database, through Pathway Commons

SNORA80A is affected by DDT [PMID 25014179]; Resveratrol [PMID 23557933]; doxorubicin [PMID 29803840]; versicolorin A [PMID 32106047].